EC 3.5.1.71: N-feruloylglycine deacylase (BRENDA)
Reaction: N-feruloylglycine + H2O = ferulate + glycine
Class: Hydrolases > Acting on carbon-nitrogen bonds, other than peptide bonds > In linear amides
Synonyms: N-feruloylglycine hydrolase, N-FGAH, hydrolase, N-feruloylglycine

Martens, M.; Cottenie-Ruysschaert, M.; Hanselaer, R.; De Cooman, L.; Vande Casteele, K.; Van Sumere, C.F. Characteristics and specificity of purified N-feruloylglycine amidohydrolase from isolated barley embryos (1988), Phytochemistry, 27, 2465-2475.
Organisms: Hordeum vulgare
Protein: barley; cv Zephyr
Reaction and mechanism: N-feruloylglycine + H2O = ferulate + glycine (thermodynamic data)
Natural substrates and products: N-feruloylglycine + H2O -> ferulate + glycine (best substrate)
Substrates and products: substrate specificity; N-syringoylglycine is only poorly hydrolyzed, N-galloylglycine, N-protocatechuoylglycine and N-caffeoylglycine are hydrolyzed, but due to oxidation and other reactions the activity of the enzyme with the corresponding substrate cannot be accurately measured; no activity with N-acetylamino acids, Azocoll, N-carbobenzoxy-L-Phe-L-AlaOH, Nalpha-benzoyl-L-Arg-ethyl ester, N-feruloyl-Gly-L-PheOH, N-feruloyl-Gly-L-LeuOH, L-Leu-p-nitroanilide, Nalpha-benzoyl-D,L-Arg-p-nitroanilide, N-L-leucyl-L-tyrosine, N-L-alanyl-L-proline, N-L-phenylalanylglycine, N-L-phenylalanyl-L-alanine, N-formyl-amino acids, N-formyl-L-aspartic acid, N-formyl-L-methionine and N-feruloylamide; no deformylase or amidase activity; hydrolyses range of L-amino acids from the cinnamoyl, substituted cinnamoyl and benzoyl series; N-4-hydroxybenzoylglycine + H2O -> 4-hydroxybenzoate + glycine; N-benzoylglycine + H2O -> benzoate + glycine; N-cinnamoylglycine + H2O -> cinnamate + glycine; N-dihydroferuloylglycine + H2O -> dihydroferulate + glycine; N-feruloyl-D,L-aspartic acid + H2O -> ferulate + D,L-aspartate; N-feruloyl-L-alanine + H2O -> ferulate + L-alanine; N-p-coumaroylglycine + H2O -> p-coumarate + glycine; N-sinapoylglycine + H2O -> sinapate + glycine; N-syringoylglycine + H2O -> syringate + glycine (only poorly hydrolyzed); N-vanilloyl-1-glycine + H2O -> 4-hydroxy-3-methoxybenzoate + glycine
Metals and ions: Bivalent cations (important for proper function); no activation by Co2+, 1 mM CoSO4 even inhibitory
Inhibitors (-): 1,10-phenanthroline (o-phenanthroline, 10 mM: 97% inhibition, partially reversed by CuCl2, CoCl2 and to a lesser extent by ZnCl2 and MnCl2, 1 mM: 29% inhibition, 0.1 mM: no inhibition. 2.5 mM: 73% inhibition, totally reversed by 0.66 mM ZnCl2, CuCl2 or CoCl2 and to a lesser extent also by nickel and manganous ions); 1,4-dithiothreitol (2 mM: 100% inhibition); 2-Iodosobenzoate (5 mM: 100% inhibition); 2-mercaptoethanol (20 mM: 100% inhibition); Co2+ (1 mM: about 37% inhibition); CoSO4 (1 mM: about 37% inhibition); diphenyl-1,5-thiocarbazone (dithizone, 10 mM: 79% inhibition); EDTA (10 mM: 61% inhibition); glutathione (reduced glutathione, 50 mM: 100% inhibition); HgCl2 (0.005 mM: 100% inhibition); iodoacetamide (7.5 mM: 100% inhibition); iodoacetate (4 mM: 100% inhibition); L-cysteine (50 mM: 100% inhibition); Metal chelating reagents (high concentration, 10 mM); kinetics of inhibition; no inhibition by cystine and disodium maleate; N-ethylmaleimide (1 mM: 100% inhibition); N-feruloyl-Gly-L-LeuOH (5 mM: potent reversible inhibitor, kinetics of inhibition. Ki: 0.3 mM); N-feruloyl-Gly-L-PheOH (5 mM: potent reversible inhibitor, kinetics of inhibition. Ki: 0.042 mM); N-feruloyldipeptides (potent reversible inhibitor); p-chloromercuribenzoate (0.05 mM: 100% inhibition); sulfhydryl reagents
Ki: 0.042 mM for N-feruloyl-Gly-L-PheOH (5 mM: potent reversible inhibitor, kinetics of inhibition.); 0.3 mM for N-feruloyl-Gly-L-LeuOH (5 mM: potent reversible inhibitor, kinetics of inhibition)
KM: kinetic data, kinetic studies; 0.084 mM for N-feruloylglycine (Eadie-Hofstee plot); 0.085 mM for N-feruloylglycine; 0.086 mM for N-feruloylglycine (Lineweaver-Burk plot); 0.133 mM for N-Sinapoylglycine; 0.217 mM for N-Feruloyl-L-alanine; 0.385 mM for N-p-Coumaroylglycine; 0.426 mM for N-cinnamoylglycine; 0.833 mM for N-Dihydroferuloylglycine; 0.909 mM for N-Feruloyl-D,L-aspartic acid; 1.11 mM for N-Vanilloyl-1-glycine; 1.18 mM for N-4-Hydroxybenzoylglycine; 2 mM for N-benzoylglycine
Specific activity: 0.022 µmol/min/mg
Source tissue: embryo; seed
Molecular weight: 155000 Da (gel filtration)
pH optimum: 8
Temperature optimum: 30 °C (assay at)
Stability: bivalent cations important for stability
Names used: N-FGAH

Martens, M.; Cottenie-Ruysschaert, M.; Hanselaer, R.; De Cooman, L.; Vande Casteele, K.; Van Sumere, C.F. N-Feruloylglycine amidohydrolase from barley seeds and isolated barley embryos (1988), Phytochemistry, 27, 2457-2463.
Organisms: Hordeum vulgare, Lactuca sativa, Pisum sativum, Secale cereale, Spinacia oleracea, Trifolium sp.
Protein: barley; cv Zephyr and cv Gitane [Hordeum vulgare]; lettuce, very low activity [Lactuca sativa]; pea, very low activity [Pisum sativum]; rye, low activity [Secale cereale]; spinach, very low activity [Spinacia oleracea]; clover, very low activity [Trifolium sp.]
Natural substrates and products: N-feruloylglycine + H2O -> ferulate + glycine (best substrate) [Hordeum vulgare]; N-feruloylglycine + H2O -> ferulate + glycine (enzyme increases in activity during the first 14 h, maximum activity, of germination: enzyme plays a role during germination) [Hordeum vulgare]; N-feruloylglycine + H2O -> ferulate + glycine (may be responsible for the hydrolysis of N-feruloylglycyl-moieties of certain reserve proteins, because such N-feruloylglycine-containing proteins occur in barley seeds) [Hordeum vulgare]
Substrates and products: no activity with N-acetylglycine [Hordeum vulgare]; N-4-hydroxybenzoylglycine + H2O -> 4-hydroxybenzoate + glycine (poorly hydrolyzed) [Hordeum vulgare]; N-feruloylglycine + H2O -> ferulate + glycine [Spinacia oleracea, Pisum sativum, Lactuca sativa, Secale cereale, Trifolium sp.]
Activators (+): (NH4)2SO4 (0.4 M, enhances activity of unpurified enzyme by 55%, but no effect with purified enzyme) [Hordeum vulgare]; K2SO4 (0.4 M, enhances activity of unpurified enzyme by 36%) [Hordeum vulgare]
Specific activity: highest activity in cv Gitane, almost twice the activity of cv Zephyr [Hordeum vulgare]; 0.022 µmol/min/mg [Hordeum vulgare]
Source tissue: aleurone layer [Hordeum vulgare]; embryo [Pisum sativum, Secale cereale]; embryo (highest activity in germinated barley embryos) [Hordeum vulgare]; leaf [Spinacia oleracea, Lactuca sativa, Trifolium sp.]; tissue distribution [Hordeum vulgare, Spinacia oleracea, Pisum sativum, Lactuca sativa, Secale cereale, Trifolium sp.]; no activity in endosperm, shoots and roots [Hordeum vulgare]; seed [Hordeum vulgare]; stem [Trifolium sp.]
pH optimum: 8 [Hordeum vulgare]
Temperature optimum: 30 °C (assay at) [Hordeum vulgare]; 32 °C [Hordeum vulgare]
pH stability: 5 (unstable below) [Hordeum vulgare]; 7.5-10 (very stable between) [Hordeum vulgare]
Thermal stability: 35 °C (stable up to, unstable above) [Hordeum vulgare]
Stability: ammonium sulfate, 0.4 M, stabilizes during fractionation [Hordeum vulgare]; glycerol, 10%, stabilizes [Hordeum vulgare]
Storage: -28°C, stable for several months without serious loss of activity [Hordeum vulgare]
Purification: from germinated and excised embryos [Hordeum vulgare]
Names used: N-FGAH [Hordeum vulgare]